N-acyl-D-aspartate deacylase
KEGG ortholog K20817
EC: 3.5.1.83
